Reaction: glycyrrhetinate (MNXM1365666) + 3 H(+) (MNXM1) + 2-(beta-D-glucuronosyl)-D-glucuronate (MNXM730912) = Glycyrrhizinate (MNXM1368592) + H2O (WATER)
Mass and charge balanced.
Compounds:
- glycyrrhetinate (MNXM1365666; chebi:17573), C30H45O4, charge -1, SMILES CC1(C)[C@@H](O)CC[C@]2(C)[C@H]3C(=O)C=C4[C@@H]5C[C@@](C)(C(=O)[O-])CC[C@]5(C)CC[C@@]4(C)[C@]3(C)CC[C@@H]12
- H(+) (MNXM1; mnx:PROTON), H, charge 1, SMILES [H+]
- 2-(beta-D-glucuronosyl)-D-glucuronate (MNXM730912; chebi:58230), C12H16O13, charge -2, SMILES O=C([O-])[C@H]1O[C@@H](O[C@@H]2[C@@H](O)[C@H](O)[C@@H](C(=O)[O-])O[C@H]2O)[C@H](O)[C@@H](O)[C@@H]1O
- Glycyrrhizinate (MNXM1368592; keggC:C02284), C42H62O16, charge 0, SMILES CC1(C)[C@@H](O[C@@H]2O[C@H](C(=O)O)[C@@H](O)[C@H](O)[C@H]2O[C@@H]2O[C@H](C(=O)O)[C@@H](O)[C@H](O)[C@H]2O)CC[C@]2(C)[C@H]3C(=O)C=C4[C@@H]5C[C@@](C)(C(=O)O)CC[C@]5(C)CC[C@@]4(C)[C@]3(C)CC[C@@H]12
- H2O (WATER; mnx:WATER), H2O, charge 0, SMILES [H]O[H]

The same reaction in each source database:
- KEGG: Glycyrrhizinate + H2O <=> 1,2-beta-D-Glucuronosyl-D-glucuronate + Glycyrrhetinate
- MetaCyc: H2O + glycyrrhizin => glycyrrhetinate + 1,2-beta-D-glucosyluronate-D-glucuronate
- ModelSEED: H2O + Glycyrrhizin = Enoxolone + 1,2-beta-D-Glucuronosyl-D-glucuronate
- ModelSEED: H2O + Glycyrrhizin = 1,2-beta-D-Glucuronosyl-D-glucuronate + 3-beta-hydroxyglycyrrhetinate

Names: glycyrrhizinate glucuronosylhydrolase; Glycyrrhizinate glucuronosylhydrolase; R03906; glycyrrhizin beta-hydrolase; glycyrrhizin hydrolase; glycyrrhizinate beta-glucuronidase; glycyrrhizinic acid hydrolase
EC numbers: 3.2.1.128 (glycyrrhizinate beta-glucuronidase)
Source identifiers: KEGG R03906, MetaCyc GLYCYRRHIZINATE-BETA-GLUCURONIDASE-RXN, ModelSEED rxn02755, ModelSEED rxn45213
MetaNetX MNXR148450
